Pathway figure: Lysosomes as a therapeutic target
Paper: Lysosomes as a therapeutic target. Srinivasa Reddy Bonam, et al. Nat Rev Drug Discov. 2019;18(12):923-948. PMC7097195, Fig. 2
Possible Homo sapiens genes, matched automatically to the figure's text: TFEB, 107966124, OSTM1

Caption: After their synthesis in the rough endoplasmic reticulum (RER), the substrates (cargo) that are intended to be degraded through the endo-lysosomal pathway are transported to lysosomes via the trans-Golgi network (TGN). Among the key enzymatic systems that are involved in the lysosomal enzyme transportation of cargos from Golgi to lysosomes, the best studied is the mannose-6-phosphate (M6P) receptor (MPR) system, which binds newly synthesized lysosomal hydrolases in the TGN and delivers them to pre-lysosomal compartments. A few components synthesized in the late Golgi compartment are delivered directly to lysosomes via the 3-alkaline phosphatase (ALP) pathway. Lysosomal components, such as enzymes (lytic enzymes and kinases), membrane-bound proteins/complexes (mechanistic target of rapamycin (mTOR)), transporters and ion channels (vacuolar-type proton adenosine triphosphatase (v-ATPase), TRPML1 and osteopetrosis associated transmembrane protein 1 (Ostm1)) and chaperone-mediated transportation are the best-known targeting sites for lysosomal dysfunction. As depicted in the figure, many pharmacological antagonists and agonists exert activities that potentially correct lysosomal dysfunction and therefore represent potential effective pharmacological tools. CLEAR, coordinated lysosomal expression and regulation; CQ, chloroquine; HCQ, hydroxychloroquine; mTORC1, mTOR complex 1; PtdIns(3,5)P2, phosphatidylinositol-3,5-bisphosphate; RAPTOR, regulatory-associated protein of mTOR; SER, smooth endoplasmic reticulum; TFEB, transcription factor EB.
